Curated chemical-gene interactions, Comparative Toxicogenomics Database
Organism: organism not stated

The compound binds to protein:
- NGFR (PMID 25277379)

Compound: LM11A-31 (MeSH C575077)
